Polypeptide chain elongation in Pseudomonas aeruginosa (strain LESB58)

Class: Protein biosynthesis

Member: Elongation factor P, gene efp (PLES_22131), UniProt B7V9K9
  Location: Cytoplasm
  Function: Involved in peptide bond synthesis. Stimulates efficient translation and peptide-bond synthesis on native or reconstituted 70S ribosomes in vitro. Probably functions indirectly by altering the affinity of the ribosome for aminoacyl-tRNA, thus increasing their reactivity as acceptors for peptidyl transferase.
  Evidence for the pathway: by sequence model
